Pathway figure: A simplified narrative scenario model of uncontrolled dysregulated, DAMP-promoted pathways in light of the exposome and AOP concepts
Paper: Role of Damage-Associated Molecular Patterns in Light of Modern Environmental Research: A Tautological Approach. Walter Gottlieb Land. Int J Environ Res. 2020 Aug 9 :1-22. PMC7415330, F5

Caption: Schematic representation of a simplified narrative scenario model of uncontrolled dysregulated, DAMP-promoted pathways in light of the exposome and AOP concepts. The figure illustrates the sequelae of key events proposed to leading to ARDS and SIRS, reflecting the adverse outcome in COVID-19. The promoted dysregulated pathways leading to COVID-19 starts with the sequelae of events (MIE → KE4→n) as described for the controlled pathway (Fig. ). However, instead of proceeding to homeostatic events, the DAMP-induced pathways now provoke “pathogenic” KEs key events resulting in ARDS and/or SIRS/sepsis. The triggering “aberrant” event is the fifth KE that refers to pulmonary hyperinflammation, as characterized by intrapulmonary emission of DAMPs in excessive, which may spread out systemically. The adverse outcomes refer to ARDS and/or SIRS/sepsis. AO adverse outcome, ARDS acute respiratory distress syndrome, DAMPs damage-associated molecular patterns, KE key event, KER key event relationship, MAMPs microbe-associated molecular patterns, MIE molecular initiating event, PRMs pattern recognition molecules, SIRS systemic inflammatory response syndrome.Source: Land ()
